Pathway: protoporphyrin-IX biosynthesis
Organism: Shewanella oneidensis (strain ATCC 700550 / JCM 31522 / CIP 106686 / LMG 19005 / NCIMB 14063 / MR-1)

Class: Porphyrin-containing compound metabolism

Sub-pathway: 5-aminolevulinate from L-glutamyl-tRNA(Glu)
Step 1 of 2: Glutamyl-tRNA reductase, gene hemA (SO_3834), UniProt Q8EAR2, EC 1.2.1.70
  (S)-4-amino-5-oxopentanoate + tRNA(Glu) + NADP(+) = L-glutamyl-tRNA(Glu) + NADPH + H(+) [RHEA:12344]
  Evidence for the pathway: by sequence model
Step 2 of 2: Glutamate-1-semialdehyde 2,1-aminomutase, gene hemL (SO_1300), UniProt Q8EHC8, EC 5.4.3.8
  (S)-4-amino-5-oxopentanoate = 5-aminolevulinate [RHEA:14265]
  Cofactors: pyridoxal 5'-phosphate
  Location: Cytoplasm
  Evidence for the pathway: by sequence model

Sub-pathway: coproporphyrinogen-III from 5-aminolevulinate
Step 2 of 4: Porphobilinogen deaminase, gene hemC (SO_4313), UniProt Q8E9H0, EC 2.5.1.61
  4 porphobilinogen + H2O = hydroxymethylbilane + 4 NH4(+) [RHEA:13185]
  Cofactors: dipyrromethane
  Function: Tetrapolymerization of the monopyrrole PBG into the hydroxymethylbilane pre-uroporphyrinogen in several discrete steps.
  Evidence for the pathway: by sequence model
Step 4 of 4: Uroporphyrinogen decarboxylase, gene hemE (SO_0435), UniProt Q8EJM8, EC 4.1.1.37
  uroporphyrinogen III + 4 H(+) = coproporphyrinogen III + 4 CO2 [RHEA:19865]
  Location: Cytoplasm
  Function: Catalyzes the decarboxylation of four acetate groups of uroporphyrinogen-III to yield coproporphyrinogen-III.
  Evidence for the pathway: by sequence model

Sub-pathway: protoporphyrinogen-IX from coproporphyrinogen-III (O2 route)
Step 1 of 1: Oxygen-dependent coproporphyrinogen-III oxidase, gene hemF (SO_0038), UniProt Q8EKQ2, EC 1.3.3.3
  coproporphyrinogen III + O2 + 2 H(+) = protoporphyrinogen IX + 2 CO2 + 2 H2O [RHEA:18257]
  Cofactors: a divalent metal cation
  Location: Cytoplasm
  Evidence for the pathway: by sequence model
